Fdps
Organism: Mus musculus
Protein name: Farnesyl pyrophosphate synthase

Ligands in cell-cell communication lists:
1. Isopentenyl pyrophosphate: listed by MEBOCOST; metabolite enzyme